Participants:
- O-propanoyl-(R)-carnitine [O-propanoyl-L-carnitine] (inside): CHEBI:53210; formula C10H19NO4, charge 0; SMILES CCC(=O)O[C@H](CC(=O)[O-])C[N+](C)(C)C
- (R)-carnitine (outside): CHEBI:16347; formula C7H15NO3, charge 0; SMILES C[N+](C)(C)C[C@H](O)CC(=O)[O-]
- O-propanoyl-(R)-carnitine [O-propanoyl-L-carnitine] (outside): CHEBI:53210; formula C10H19NO4, charge 0; SMILES CCC(=O)O[C@H](CC(=O)[O-])C[N+](C)(C)C
- (R)-carnitine (inside): CHEBI:16347; formula C7H15NO3, charge 0; SMILES C[N+](C)(C)C[C@H](O)CC(=O)[O-]
Reaction SMILES (left to right): CCC(=O)O[C@H](CC(=O)[O-])C[N+](C)(C)C.C[N+](C)(C)C[C@H](O)CC(=O)[O-]>>CCC(=O)O[C@H](CC(=O)[O-])C[N+](C)(C)C.C[N+](C)(C)C[C@H](O)CC(=O)[O-]
Status: approved, transport across a membrane, chemically balanced.

Enzymes curated in Swiss-Prot (4 proteins, 4 organisms):
- Rattus norvegicus (Rat): Slc25a20, Mitochondrial carnitine/acylcarnitine carrier protein (P97521; experimental; PMID:9731180, PMID:8305461)
- Homo sapiens (Human): SLC25A20, Mitochondrial carnitine/acylcarnitine carrier protein (O43772; by similarity)
- Macaca fascicularis (Crab-eating macaque) (Cynomolgus monkey): SLC25A20, Mitochondrial carnitine/acylcarnitine carrier protein (Q8HXY2; by similarity)
- Mus musculus (Mouse): Slc25a20, Mitochondrial carnitine/acylcarnitine carrier protein (Q9Z2Z6; by similarity)

Literature: PMID:9731180

These participants make up RHEA:49912: O-propanoyl-(R)-carnitine(in) + (R)-carnitine(out) = O-propanoyl-(R)-carnitine(out) + (R)-carnitine(in)
Specific form of: an O-acyl-(R)-carnitine(in) + (R)-carnitine(out) = an O-acyl-(R)-carnitine(out) + (R)-carnitine(in) (RHEA:49924)
